ipecoside beta-D-glucosidase
Rhea reaction RHEA:78743

Enzyme classification: EC 3.2.1.220, ipecoside beta-D-glucosidase
Equation: ipecoside + H2O = ipecoside aglycone + D-glucose
Participants:
- ipecoside: CHEBI:5952; formula C27H35NO12, charge 0; SMILES C=C[C@H]1[C@H](O[C@@H]2O[C@H](CO)[C@@H](O)[C@H](O)[C@H]2O)OC=C(C(=O)OC)[C@H]1C[C@@H]1c2cc(O)c(O)cc2CCN1C(C)=O
- H2O [water]: CHEBI:15377; formula H2O, charge 0; SMILES O
- ipecoside aglycone: CHEBI:195262; formula C21H25NO7, charge 0; SMILES C=C[C@H]1[C@H](O)OC=C(C(=O)OC)[C@H]1C[C@@H]1c2cc(O)c(O)cc2CCN1C(C)=O
- D-glucose [D-glucopyranose]: CHEBI:4167; formula C6H12O6, charge 0; SMILES OC[C@H]1OC(O)[C@H](O)[C@@H](O)[C@@H]1O
Reaction SMILES (left to right): [H][C@]1(C=C)[C@H](O[C@@H]2O[C@H](CO)[C@@H](O)[C@H](O)[C@H]2O)OC=C(C(=O)OC)[C@@]1([H])C[C@]1([H])C2=C(C=C(O)C(O)=C2)CCN1C(C)=O.[H]O[H]>>[H][C@]1(C=C)[C@H](O)OC=C(C(=O)OC)[C@@]1([H])C[C@]1([H])C2=C(C=C(O)C(O)=C2)CCN1C(C)=O.OC[C@H]1OC(O)[C@H](O)[C@@H](O)[C@@H]1O
Status: approved, chemically balanced.
Cross-references: MetaCyc RXN-23837; KEGG R13191

Enzymes curated in Swiss-Prot (1 proteins, 1 organisms):
- Carapichea ipecacuanha (Ipecac) (Callicocca ipecacuanha): GLU1, Ipecoside beta-D-glucosidase IpeGLU1 (B6ZKM3; physiological direction left-to-right; experimental; PMID:18927081)

Literature: PMID:18927081
